Relations of Homo sapiens EPAS1 in PhosphoSitePlus, through Pathway Commons

EPAS1 has its phosphorylation controlled by CSNK1D [PMID 27686097, 34285132]; MAPK1 [PMID 27251275, 30962349, 35191554, 37473874]; MAPK3 [PMID 27251275, 30962349, 35191554, 37473874]; PDPK1 [PMID 17024177]; PIM1 [PMID 34211090].